Caption: Proposed role of an arthropod-associated Baeyer–Villiger type oxidation in the biosynthesis of aliphatic formates (8,11-F17 and 8-F17) and hydrocarbons (6,9-C17 and 8-C17) via aldehydes as common precursors.
Paper: Biosynthetic pathway of aliphatic formates via a Baeyer–Villiger oxidation in mechanism present in astigmatid mites. Nobuhiro Shimizu, et al. Proc Natl Acad Sci U S A. 2017 Mar 7;114(10):2616-2621. PMC5347546, F7
Pathway figure: Proposed role of an arthropod-associated Baeyer–Villiger type oxidation in the biosynthesis of aliphatic formates (8,11-F17 and 8-F17) and hydrocarbons (6,9-C17 and 8-C17) via aldehydes as common precursors
